MNXR95269: Acetate kinase

Reaction: acetate (MNXM26) + ATP (MNXM3) = acetyl phosphate (MNXM280) + ADP (MNXM40333)
Mass and charge balanced.
Compounds:
- acetate (MNXM26; chebi:30089), C2H3O2, charge -1, SMILES CC(=O)[O-]
- ATP (MNXM3; chebi:30616), C10H12N5O13P3, charge -4, SMILES NC1=NC=NC2=C1N=CN2[C@@H]1O[C@H](COP(=O)([O-])OP(=O)([O-])OP(=O)([O-])[O-])[C@@H](O)[C@H]1O
- acetyl phosphate (MNXM280; chebi:22191), C2H3O5P, charge -2, SMILES CC(=O)OP(=O)([O-])[O-]
- ADP (MNXM40333; chebi:456216), C10H12N5O10P2, charge -3, SMILES NC1=NC=NC2=C1N=CN2[C@@H]1O[C@H](COP(=O)([O-])OP(=O)([O-])[O-])[C@@H](O)[C@H]1O
EC numbers: 2.7.2.1 (acetate kinase); 2.7.2.15 (propionate kinase); 2.7.2.2 (carbamate kinase)

The same reaction in each source database:
- BiGG ACKr (Acetate kinase): Acetyl phosphate + ADP C10H12N5O10P2 = Acetate + ATP C10H12N5O13P3
- BiGG ACKrh (Acetate kinase, chloroplast): Acetyl phosphate + ADP C10H12N5O10P2 = Acetate + ATP C10H12N5O13P3
- BiGG ACKrm (Acetate kinase, mitochondrial): ADP C10H12N5O10P2 + Acetyl phosphate = Acetate + ATP C10H12N5O13P3
- KEGG R00315 (ATP:acetate phosphotransferase): ATP + Acetate <=> ADP + Acetyl phosphate
- MetaCyc ACETATEKIN-RXN: ATP + acetate <=> ADP + acetyl phosphate
- Rhea 11352: acetate + ATP = acetyl phosphate + ADP
- SABIO-RK 71: ATP + Acetate = ADP + Acetyl phosphate
- ModelSEED rxn00225 (ATP:acetate phosphotransferase; AK; Acetate kinase; Acetokinase; AckA; R00315; acetate kinase; acetate kinase (EC:2.7.2.1); acetate kinase (phosphorylating); acetatekinase; acetic kinase): ATP + Acetate = ADP + Acetylphosphate
- ModelSEED rxn27661 (Acetate kinase; ACETATEKIN-RXN.d; AK; ATP:acetate phosphotransferase; Acetokinase; AckA; acetate kinase; acetate kinase (EC:2.7.2.1); acetate kinase (phosphorylating); acetatekinase; acetic kinase): ATP + Acetate = ADP + Acetylphosphate
- ModelSEED rxn27662 (Acetate kinase; ACETATEKIN-RXN.m; AK; ATP:acetate phosphotransferase; Acetokinase; AckA; acetate kinase; acetate kinase (EC:2.7.2.1); acetate kinase (phosphorylating); acetatekinase; acetic kinase): ATP + Acetate = ADP + Acetylphosphate
- ModelSEED rxn34299 (acetate kinase (EC:2.7.2.1); AK; ATP:acetate phosphotransferase; Acetate kinase; Acetokinase; AckA; R_R00315_x; acetate kinase; acetate kinase (phosphorylating); acetatekinase; acetic kinase): ATP + Acetate = ADP + Acetylphosphate
- VMH ACKr: ATP + Acetate => ADP + Acetyl phosphate
